EIF5A hypusination in Neurospora crassa (strain ATCC 24698 / 74-OR23-1A / CBS 708.71 / DSM 1257 / FGSC 987)

Class: Protein modification

Member: Deoxyhypusine synthase, gene dys-1, UniProt P49365, EC 2.5.1.46
  [eIF5A protein]-L-lysine + spermidine = [eIF5A protein]-deoxyhypusine + propane-1,3-diamine [RHEA:33299]
  Cofactors: NAD(+)
  Function: Catalyzes the NAD-dependent oxidative cleavage of spermidine and the subsequent transfer of the butylamine moiety of spermidine to the epsilon-amino group of a specific lysine residue of the eIF-5A precursor protein to form the intermediate deoxyhypusine residue.
Member: Deoxyhypusine hydroxylase, gene lia1, UniProt Q7S891, EC 1.14.99.29
  [eIF5A protein]-deoxyhypusine + AH2 + O2 = [eIF5A protein]-hypusine + A + H2O [RHEA:14101]
  Cofactors: Fe(2+)
  Location: Cytoplasm. Nucleus
  Evidence for the pathway: by sequence model
